MNXR119941: reaction in the MetaNetX namespace

Reaction: 4-hydroxybenzyl alcohol + 2 H(+) + 2 Cu(+) = 2 Cu(2+) + 4-methylphenol + H2O
Mass and charge balanced.
Compounds:
- 4-hydroxybenzyl alcohol (MNXM107505; chebi:67410), C7H8O2, charge 0, SMILES OCC1=CC=C(O)C=C1
- H(+) (MNXM1; mnx:PROTON), H, charge 1, SMILES [H+]
- Cu(+) (MNXM734750; chebi:49552), Cu, charge 1, SMILES [Cu+]
- Cu(2+) (MNXM731166; chebi:29036), Cu, charge 2, SMILES [Cu+2]
- 4-methylphenol (MNXM828; chebi:17847), C7H8O, charge 0, SMILES CC1=CC=C(O)C=C1
- H2O (WATER; mnx:WATER), H2O, charge 0, SMILES [H]O[H]

The same reaction in each source database:
- MetaCyc RXN-16204: 4-methylphenol + H2O + 2 an oxidized azurin => 4-hydroxybenzyl alcohol + 2 a reduced azurin + 2 H+
